KLK2: pathway-derived functional interactions
Reactome functional interaction network. Organism: Homo sapiens.

KLK2 acts on [catalysis] MMP8.
KLK2 is acted on by [expression control] AR.